Organism: Escherichia coli K-12 MG1655
EC: 2.7.7.7
Location: Cytoplasmic
General function: Involved in nucleotide binding
Specific function: Thought to be involved in DNA repair and/or mutagenesis

Reactions:
Deoxynucleoside triphosphate + DNA <=> Pyrophosphate

Metabolites:
Pyrophosphate

Gene Ontology:
Function: binding; catalytic activity; DNA binding; DNA polymerase activity; DNA-directed DNA polymerase activity; nucleic acid binding; nucleotide binding; nucleotidyltransferase activity; transferase activity; transferase activity, transferring phosphorus-containing groups
Process: cellular macromolecule metabolic process; cellular nitrogen compound metabolic process; DNA metabolic process; DNA replication; macromolecule metabolic process; metabolic process; nitrogen compound metabolic process; nucleobase, nucleoside, nucleotide and nucleic acid metabolic process

References:
PMID 9278503, PMID 2217198, PMID 2261080, PMID 16738553, PMID 2034216, PMID 9079692, PMID 1630901

Protein: DNA polymerase II (polB, b0060, UniProt P21189); also called Pol II